Caption: Schematic diagram of SDF-1α/CXCR4 signaling pathway activated by transfection of SDF-1α modRNA into fibroblasts. Green and red arrows correspond to positive and negative regulatory effects, respectively.
Paper: Chemically Modified SDF-1α mRNA Promotes Random Flap Survival by Activating the SDF-1α/CXCR4 Axis in Rats. Zucheng Luo, et al. Front Cell Dev Biol. 2021;9:623959. PMC7890013, F9
Pathway figure: SDF-1A/CXCR4 signaling pathway activated by transfection of SDF-1A modRNA into fibroblasts
